MNXR146380: sphingoid base phosphate phosphatase

Reaction: (4R)-hydroxysphinganine 1-phosphate (MNXM1104415) + H2O (WATER) = (4R)-hydroxysphinganine (MNXM1104918) + phosphate (MNXM9)
Mass and charge balanced.
Compounds:
- (4R)-hydroxysphinganine 1-phosphate (MNXM1104415; chebi:64795), C18H39NO6P, charge -1, SMILES CCCCCCCCCCCCCC[C@@H](O)[C@@H](O)[C@@H]([NH3+])COP(=O)([O-])[O-]
- H2O (WATER; mnx:WATER), H2O, charge 0, SMILES [H]O[H]
- (4R)-hydroxysphinganine (MNXM1104918; chebi:64124), C18H40NO3, charge 1, SMILES CCCCCCCCCCCCCC[C@@H](O)[C@@H](O)[C@@H]([NH3+])CO
- phosphate (MNXM9; chebi:43474), HO4P, charge -2, SMILES [H]OP(=O)([O-])[O-]
EC numbers: 3.1.3

The same reaction in each source database:
- MetaCyc RXN3O-504 (sphingoid base phosphate phosphatase; PHS-1-P phosphatase): phytosphingosine (C18) 1-phosphate + H2O => phytosphingosine + phosphate
- Rhea 33067: (4R)-hydroxysphinganine 1-phosphate + H2O = (4R)-hydroxysphinganine + phosphate
- ModelSEED rxn09579 (Sphingosine-1-phosphate phosphatase 1; LCB3_2; sphingoid base-phosphate phosphatase (phytosphingosine 1-phosphate)): H2O + Phytosphingosine 1-phosphate = Phosphate + H+ + Phytosphingosine
- ModelSEED rxn26746 (phytospingosine-1-P phosphatase; PHS-1-P phosphatase; RXN3O-504.c; sphingoid base phosphate phosphatase): Phosphate + Phytosphingosine = H2O + phytosphingosine-1-P
- ModelSEED rxn39090 (sphingoid base-phosphate phosphatase (phytosphingosine 1-phosphate), endoplasmic reticulum; SBPP2er; Sphingosine-1-phosphate phosphatase 1; sphingoid base-phosphate phosphatase (phytosphingosine 1-phosphate)): H2O + Phytosphingosine 1-phosphate = Phosphate + H+ + Phytosphingosine
